Downregulation of human NK cell-mediated cytotoxicity pathway genes in response to Gal-9
Galectin-9 Functionally Impairs Natural Killer Cells in Humans and Mice. Lucy Golden-Mason, et al. J Virol. 2013 May;87(9):4835-4845. PMC3624298, Fig 1

Downregulation of human NK cell-mediated cytotoxicity pathway genes in response to Gal-9. Among the genes downregulated in response to Gal-9 stimulation are genes of the NK cell-mediated cytotoxicity pathway, including the natural cytotoxicity triggering receptors 1 (NCR1/NKp46) and 3 (NCR3/NKp30) as well as CD48, CD16 (FCGR3A), the killer cell immunoglobulin-like receptor KIR3DL2, the lymphocyte cytosolic protein LCP2/SLP-76, the perforin 1 pore-forming gene PRF1, and the v-Ha-ras Harvey rat sarcoma viral oncogene homolog HRAS/Ras. This pathway was derived from the KEGG pathway database ().

Automatic matches of the figure's words to Homo sapiens gene names (unchecked): KIR3DL1, HLA-B, KIR3DL2, HLA-E, ICAM2, ICAM1, MICB, MICA, ULBP2, ULBP1, ULBP3, CD48
